cold acclimation protein B (capB, PA3266); also called cspA

Organism: Pseudomonas aeruginosa PAO1
Location: Cytoplasmic
General function: regulation of transcription, DNA-templated, response to stimulus
Specific function: DNA binding, nucleic acid binding